asperlicin E biosynthesis

Organisms with evidence: Aspergillus alliaceus
Source: MetaCyc
The source copy stores no step order; order and directions below are inferred from shared metabolites.

Reaction steps:
1. 2 anthranilate + L-tryptophan + 3 ATP => asperlicin C + 3 AMP + 3 diphosphate + H2O + H+ (EC 6.3.2.-; RXN-15797)
   enzyme: asperlicin C-synthetase, gene not recorded
   enzyme: asperlicin C-synthetase [Aspergillus alliaceus], encoded by AspA
2. asperlicin C + NAD(P)H + H+ + oxygen => asperlicin E + NAD(P)+ + H2O (EC 1.14.13.216; RXN-15799)
   enzyme: asperlicin C monooxygenase, gene not recorded; cofactors: FAD
   enzyme: asperlicin C monooxygenase [Aspergillus alliaceus], encoded by AspB
3. 2 anthranilate + L-tryptophan + 3 ATP => asperlicin D + 3 AMP + 3 diphosphate + H2O + H+ (EC 6.3.2.-; RXN-15798)
   enzyme: asperlicin D synthetase, gene not recorded (protein asperlicin C-synthetase)
   enzyme: asperlicin D synthetase [Aspergillus alliaceus], encoded by AspA

Genes (2): AspA, AspB

Identifier: PWY-7549
Pathway class: Alkaloid Biosynthesis
Expected taxonomic range: Aspergillaceae; Fungi
